# MAIP1
Organism: Homo sapiens
Identifier: Q8WWC4
Protein name: m-AAA protease-interacting protein 1, mitochondrial

Regulation collected from pathway and interaction resources:
HIF1A (Hypoxia-inducible factor 1-alpha) regulates transcription of MAIP1 [PAZAR; PMID 21447827]

Intercellular roles and location: intracellular